# VSX2
Type: protein
Organism: Homo sapiens
Identifier: P58304
Protein name: Visual system homeobox 2

Curated causal relations that act on it:
NEUROG3 (Neurogenin-3) represses the expression of VSX2 by transcriptional regulation (indirect).
  Evidence (PMID 19028584; Homo sapiens): Ngn3 overexpression altered the expression of a number of regulatory genes, including ash1, ath3, ath5, chx10, neuroD, ngn1, ngn2, and NSCL1. Early gene ngn1 was induced, but ash1, ngn2, ath3, and chx10, whose expressions persist through later phases of neurogenesis, were down-regulated.